TOF1 (SGD:S000005217)
Organism: Saccharomyces cerevisiae S288C
Type: Gene Ontology causal activity model

Annotated activities:
- TOF1 acts in DNA replication [mutant phenotype: PMID 16137625]
- TOF1 has no recorded molecular function [no data found: GO_REF:0000015]
- TOF1 acts in maintenance of DNA repeat elements [mutant phenotype: PMID 18321795]
- TOF1 acts in DNA repair [genetic interaction: PMID 16219777]
- TOF1 acts in mitotic sister chromatid cohesion [genetic interaction: PMID 17483413]
- TOF1 acts in DNA replication checkpoint signaling [mutant phenotype: PMID 12944972]
- TOF1 acts in replication fork arrest [mutant phenotype: PMID 16103218]
Other statements:
- TOF1 (located in cytosol) [direct assay: PMID 22932476]
- TOF1 (located in nuclear replication fork) [direct assay: PMID 16103218]
- TOF1 (located in nucleus) [direct assay: PMID 22932476]
- TOF1 (part of replication fork protection complex) [direct assay: PMID 19819872]